BRD3444
Type: synthetic organic

Targets:
- Plasmodium falciparum phenylalanyl-tRNA synthetase alpha subunit (inhibitor, inhibition, selective; pIC50 7.3; plasmodium falciparum; PMID 27602946)
- Plasmodium falciparum phenylalanyl-tRNA synthetase alpha subunit [cPheRS] (pEC50 6.2; plasmodium falciparum 3d7; PMID 27602946)
- Plasmodium falciparum phenylalanyl-tRNA synthetase alpha subunit (pEC50 6.8; plasmodium berghei; Luciferase bioluminescence assay to measure parasite invasion into HepG2 liver cells; PMID 27602946)
- Plasmodium falciparum phenylalanyl-tRNA synthetase alpha subunit (pEC50 8.1; plasmodium falciparum dd2; SYBR Green I assay; PMID 27602946)